# 4-Methyl-5-nitrocatechol
KEGG compound C18315

## Properties
Formula: C7H7NO4
Exact mass: 169.0375
Mol weight: 169.13

## Reactions
2,4-Dinitrotoluene + NADH + Oxygen + H+ <=> 4-Methyl-5-nitrocatechol + NAD+ + Nitrite (R09233, EC 1.14.12.24)
4-Methyl-5-nitrocatechol + NADPH + Oxygen + H+ <=> 2-Hydroxy-5-methylquinone + NADP+ + Nitrite + H2O (R09234, EC 1.14.13.210)
4-Methyl-5-nitrocatechol + NADH + Oxygen + H+ <=> 2-Hydroxy-5-methylquinone + NAD+ + Nitrite + H2O (R11150, EC 1.14.13.210)

## Pathways
Nitrotoluene degradation (map00633)
Microbial metabolism in diverse environments (map01120)
Degradation of aromatic compounds (map01220)

## Cross-references
CAS: 68906-21-8
PubChem: 103061497
